Bacterial effector targets the TRAF6-NFKB pathway to modulate the acute inflammatory response to bacterial invasion of epithelial cells
A bacterial effector targets the TRAF6-NFκB pathway to modulate the acute inflammatory response to bacterial invasion of epithelial cells. Takahito Sanada, et al. Virulence. 2012 Oct 1;3(6):518-520. PMC3524152, F2

Figure 2. Shigella inhibits acute inflammatory responses at the initial stage of infection. Shigella invades the host cell by macropinocytosis and quickly escapes from the phagosome into the cytoplasm. The phagosome membrane fragments are produced by Shigella upon escape in the host cytoplasm. DAG accumulates around the bacterial entry site. This accumulation activates the diacylglycerol-CBM complex-TRAF6-NFκB signaling pathway. Shigella OspI is delivered via the type III secretion system during bacterial invasion. OspI acts as a glutamine deamidase and selectively deamidates Gln100 to Glu100 in UBc13, severely impairing the E2 ubiquitin conjugating activity of Ubc13, which is required for the activation of the TRAF6-NFκB pathway.

Text mining of the figure suggests these Homo sapiens genes: TAB1, TAB2, TRAF6, BCL10, MALT1
Text mining of the figure suggests these Mus musculus genes: Tab1, Tab2, Traf6, Bcl10, Malt1
